CD247 (Homo sapiens): relations recorded in NCI Pathway Interaction Database
The pairs below are inferred automatically from reactions and complexes. Any citations are for those, not for the pair itself.

CD247 catalyses a step that follows the step catalysed by AGT [PMID 1883394, 8125934, 9846481, 10677043, 11287959, 11355880 and 11 more]; PTP4A3 [PMID 1883394, 8125934, 9846481, 10677043, 11287959, 11355880 and 11 more].